PGF: pathway-derived functional interactions
Reactome functional interaction network. Organism: Homo sapiens.

- PGF acts on [activation] PIK3CA, PIK3R1, PLCG1.
- PGF is functionally linked, without direction, to [same complex, shared input] FLT1, KDR.
- PGF is functionally linked, without direction, to [same complex] VEGFA.